Pathway: tetrahydrofolate interconversion
Organism: Corynebacterium sp. (strain P-1)

Class: One-carbon metabolism

Member: Serine hydroxymethyltransferase, gene glyA, UniProt P50434, EC 2.1.2.1
  (6R)-5,10-methylene-5,6,7,8-tetrahydrofolate + glycine + H2O = (6S)-5,6,7,8-tetrahydrofolate + L-serine [RHEA:15481]
  Cofactors: pyridoxal 5'-phosphate
  Location: Cytoplasm
  Function: Catalyzes the reversible interconversion of serine and glycine with tetrahydrofolate (THF) serving as the one-carbon carrier. This reaction serves as the major source of one-carbon groups required for the biosynthesis of purines, thymidylate, methionine, and other important biomolecules. Also exhibits THF-independent aldolase activity toward beta-hydroxyamino acids, producing glycine and aldehydes, via a retro-aldol mechanism.
  Evidence for the pathway: by sequence model
